Evolutionary conservation of chromatin remodeling in inflammatory gene expression
Chromatin Remodeling and Transcriptional Control in Innate Immunity: Emergence of Akirin2 as a Novel Player. Sarang Tartey, et al. Biomolecules. 2015 Sep;5(3):1618-1633. PMC4598767, F3

Evolutionary conservation of chromatin remodeling in inflammatory gene expression. (Left Panel) The Drosophila melanogaster Imd pathway. Peptidoglycan (PGN) from Gram-negative bacteria is sensed by PGRP-LC, which activate Imd. Imd recruits IKK signaling complex, which phosphorylates Relish, triggering its cleavage. The ankyrin repeats of Relish remain in the cytoplasm, and the “REL” moiety translocates to the cytoplasm to activate transcription of target genes. Akirin forms a complex with Bap60 (component of BRM complex) and facilitate the recruitment of whole complex to the promoters of its target genes. (Right Panel) The mammalian TLR signaling pathway. Activation of TLRs by their respective ligands leads to signaling that ultimately activates NF-κB. Similar to the process of the Imd pathway, IKK complex phosphorylates an inhibitory regulator of NF-κB, IκBα, resulting in release of NF-κB for translocation to the nucleus and activation of gene expression. p50 subunit of NF-κB interacts with the pre-formed complex of IκB-ζ-Akirin2-BAF60 (component of Brg1 complex) and facilitates the recruitment of SWI/SNF complex to the promoters of its target genes for their transcription.

Possible Drosophila melanogaster genes, matched automatically to the figure's text: imd, PGRP-LC, Myd88, snf, sw, brm, Bap60
